EC 1.1.1.1: alcohol dehydrogenase (BRENDA) (part 7 of 39)

Substrates and products (continued):
- 3-methylbutanal + NAD+ -> ? + NADH + H+ (about 10% of the activity with ethanol or 1-propanol); Haloferax volcanii, Haloferax volcanii DSM 3757 [Timpson 2012]
- 3-methylbutanal + NADPH + H+ => 3-methylbutanol + NADP+ (low activity, reaction of EC 1.1.1.2); Saccharomyces cerevisiae [Ouyang 2021]
- 3-methylbutanol + NAD+ -> ? + NADH; Triticum turgidum, Triticum monococcum [Langston 1980, Langston 1979]
- 3-methylbutanol + NAD+ <=> 3-methylbutanone + NADH + H+ (133% activity compared to cyclohexanol); Thermus sp. [Hoellrigl 2008]
- 3-methylbutyraldehyde + NADH + H+ -> 3-methylbutanol + NAD+ (2.9% of the activity with acetaldehyde); Cucumis melo [Manriquez 2006]
- 3-methylcyclohexanol + NAD+ -> 3-methylcyclohexanone + NADH + H+ (14% of activity compared to (S)-1-indanol); Sulfolobus acidocaldarius [Pennacchio 2010a]
- 3-methylcyclohexanol + NAD+ -> ? (10% of the activity compared to isoborneol); Sulfolobus acidocaldarius [Pennacchio 2013a]
- 3-methylcyclohexanol + NAD+ <=> 3-methylcyclohexanone + NADH; Saccharolobus solfataricus [Rella 1987]
- 3-methylcyclohexanone + NADH + H+ -> 3-methylcyclohexanol + NAD+ (33% of the activity compared to 1-phenyl-1,2-propanedione); Sulfolobus acidocaldarius [Pennacchio 2013a]
- 3-methylcyclohexanone + NADH -> 3-methylcyclohexanol + NAD+ (about 10% of the activity compared to isatin); Sulfolobus acidocaldarius, Sulfolobus acidocaldarius DSM 639 [Pennacchio 2010a]
- 3-methylcyclohexanone + NADH <=> 3-methylcyclohexanol + NAD+; Saccharolobus solfataricus [Rella 1987]
- 3-methylphenylethyl alcohol + NAD+ -> ? (64% activity compared to cyclohexanol); Thermus sp. [Hoellrigl 2008]
- 3-nitroacetophenone + NADH + H+ <=> 1-(3-nitrophenyl)ethanol + NAD+; [Candida] maris [Kawano 2011]
- 3-nitrobenzaldehyde + NADH + H+ -> 3-nitrobenzyl alcohol + NAD+ (class IV isozyme, reductive activity); Homo sapiens [Orywal 2011]
- 3-nitrobenzaldehyde + NADH + H+ <=> 3-nitrobenzyl alcohol + NAD+; [Candida] maris [Kawano 2011]
- 3-oxo-5beta-androstan-17beta-ol + NADH -> 3beta,17beta-dihydroxy-5beta-androstane + NAD+; Equus caballus, Rattus norvegicus [Pietruszko 1982, Ryzewski 1977, Julia 1987]
- 3-oxoheptane + NADH -> 3-hydroxyheptane + NAD+; Carboxydothermus hydrogenoformans [Zhou 2013]
- 3-pentanol + NAD+ <=> 3-pentanone + NADH + H+; Saccharolobus solfataricus [Pennacchio 2009]
- 3-pentanol + NAD+ <=> 3-pentanone + NADH + H+ (2% activity compared to cyclohexanol; product: 2% activity compared to cyclohexanone); Thermus sp. [Hoellrigl 2008]
- 3-pentanone + NADH <=> pentan-3-ol + NAD+; Equus caballus [Adolph 1991]
- 3-pentanone + NADPH + H+ -> pentan-3-ol + NADP+ (7.1% of the activity with 2-hydroxyacetophenone and NADPH); Candida parapsilosis [Nie 2007]
- 3-penten-2-one + NADH + H+ -> ? + NAD+ (2% activity compared to cyclohexanone); Thermus sp. [Hoellrigl 2008]
- 3-phenyl-1-propanol + NAD+ -> 3-phenyl-1-propanone + NADH; Homo sapiens [Wagner 1983, Ditlow 1984]
- 3-phenyl-2-propen-1-ol + NAD+ -> ? + NADH; Zea mays [Lai 1982]
- 3-phenylpropanol + NAD+ -> 3-phenylpropanal + NADH + H+ (135% of the activity with 2-phenylethanol); Brevibacterium sp. [Hirano 2005]
- 3-phenylpropionaldehyde + NADH + H+ -> 3-phenylpropanol + NAD+ (6.9fold higher activity compared to activity with N-benzyl-3-pyrrolidinone); Devosia riboflavina [Kizaki 2008]
- 3-phenylpropionaldehyde + NADH -> 3-phenylpropan-1-ol + NAD+ (1218% of the activity with phenyl trifluoromethyl ketone); Leifsonia sp. [Inoue 2005]
- 3-pyridylcarbinol + NAD+ -> pyridine-3-carbaldehyde + NADH; Homo sapiens [Bosron 1977]
- 3beta,12alpha-dihydroxy-5beta-cholanoic acid + NAD+ -> ? + NADH; Rattus norvegicus [Mezey 1983]
- 3beta,17beta-dihydroxy-5beta-androstane + NAD+ -> 5beta-androstan-3,17dione + NADH; Equus caballus [Pietruszko 1982]
- 3beta,7alpha,12alpha-trihydroxy-5beta-cholanoic acid + NAD+ -> ? + NADH; Rattus norvegicus [Mezey 1983]
- 3beta,7alpha-dihydroxy-5beta-cholanoic acid + NAD+ -> ? + NADH; Rattus norvegicus [Mezey 1983]
- 3beta-7alpha-dihydroxy-5beta-cholanoate + NAD+ <=> 17-hydroxy-3-oxo-5beta-cholanoate + NADH + H+; Rattus norvegicus [Mezey 1983]
- 3beta-hxdroxy-5alpha-cholanoate + NAD+ -> 3-oxo-5alpha-cholanoate + NADH; Equus caballus [Pietruszko 1982]
- 3beta-hydroxy-5beta-androstan-17-one + NAD+ -> 5beta-androstan-3,17-dione + NADH; Equus caballus, Rattus norvegicus [Pietruszko 1982, Mezey 1983]
- 3beta-hydroxy-5beta-androstan-17-one + NAD+ -> 5beta-androstan-3,17-dione + NADH (catalyzed by isoenzyme BB-ADH, no activity with isoenzyme AA-ADH and TT-ADH); Mesocricetus auratus [Keung 1996]
- 3beta-hydroxy-5beta-cholanoate + NAD+ -> 3-oxo-5beta-cholanoate + NADH; Equus caballus [Pietruszko 1982]
- 4'-bromoacetophenone + NADH + H+ -> 1-(4-bromophenyl)ethanol + NAD+ (77% of the activity with phenyl trifluoromethyl ketone); Leifsonia sp. [Inoue 2005]
- 4'-chloroacetophenone + NADH + H+ -> 1-(4-chlorophenyl)ethanol + NAD+ (60% of the activity with phenyl trifluoromethyl ketone); Leifsonia sp. [Inoue 2005]
- 4'-chlorobutyrophenone + NADH + H+ -> 1-(4-chlorophenyl)butan-1-ol + NAD+ (10% of the activity with 2,2,2-trifluoroacetophenone); Thermus thermophilus [Pennacchio 2008]
- 4-acetylpyridine + NADH + H+ -> 1-pyridin-4-ylethanol + NAD+ (64.5fold higher activity compared to activity with N-benzyl-3-pyrrolidinone); Devosia riboflavina [Kizaki 2008]
- 4-acetylpyridine + NADH + H+ <=> (R)-1-(4-pyridyl)ethanol + NAD+; [Candida] maris [Kawano 2011]
- 4-amino-1-butanol + NAD+ -> to gamma-butyrolactam + NADH + H+ (95% conversion); Equus caballus [Huang 2018]
- 4-bromoacetophenone + NADH + H+ -> 1-(4-bromophenyl)ethanol + NAD+; Acetobacter aceti, Gluconacetobacter diazotrophicus, Komagataeibacter medellinensis, Acetobacter senegalensis, Komagataeibacter xylinus [Shah 2018]
- 4-bromobenzyl alcohol + NAD+ -> 4-bromobenzaldehyde + NADH + H+; Saccharolobus solfataricus [Raia 1996]
- 4-bromobenzylalcohol + NAD+ -> 4-bromobenzaldehyde + NADH + H+; Saccharolobus solfataricus [Raia 2001]
- 4-carboxybenzaldehyde + NADH + H+ -> 4-carboxybenzyl alcohol + NAD+; Saccharolobus solfataricus [Raia 1996]
- 4-carboxybenzaldehyde + NADH + H+ -> 4-carboxybenzylalcohol + NAD+; Saccharolobus solfataricus [Raia 2001]
- 4-chloroacetophenone + NADH + H+ -> 1-(4-chlorophenyl)ethanol + NAD+; Acetobacter aceti, Gluconacetobacter diazotrophicus, Komagataeibacter medellinensis, Acetobacter senegalensis, Komagataeibacter xylinus [Shah 2018]
- 4-chloroacetophenone + NADH + H+ <=> 1-(4-chlorophenyl)ethanol + NAD+; [Candida] maris [Kawano 2011]
- 4-chloroacetophenone + NADH <=> 1-(4-chlorophenyl)ethanol + NAD+; Rhodococcus ruber, Rhodococcus ruber 219, Rhodococcus ruber DSM 44514 [Giersberg 2012]
- 4-chlorobenzaldehyde + NADH + H+ <=> 4-chlorobenzyl alcohol + NAD+; [Candida] maris [Kawano 2011]
- 4-deoxy-L-erythro-5-hexoseulose + NAD+ <=> 2-dehydro-3-deoxy-D-gluconate + NADH + H+ (100% activity); Sphingomonas sp. A1 [Beer 2018]
- 4-ethylcyclohexanol + NAD+ <=> 4-ethylcyclohexanone + NADH + H+ (60% activity compared to cyclohexanol); Thermus sp. [Hoellrigl 2008]
- 4-ethylcyclohexanone + NADH + H+ -> ? + NAD+ (22% activity compared to cyclohexanone); Thermus sp. [Hoellrigl 2008]
- 4-fluoroacetophenone + NADH + H+ -> 1-(4-fluorophenyl)ethanol + NAD+; Acetobacter aceti, Gluconacetobacter diazotrophicus, Komagataeibacter medellinensis, Acetobacter senegalensis, Komagataeibacter xylinus [Shah 2018]
- 4-fluoroacetophenone + NADH + H+ <=> 1-(4-fluorophenyl)ethanol + NAD+; [Candida] maris [Kawano 2011]
- 4-hydroxy-2-butanone + NADH + H+ -> 2,4-dihydroxybutane + NAD+ (26% of the activity with phenyl trifluoromethyl ketone); Leifsonia sp. [Inoue 2005]
- 4-hydroxy-retinol + NAD+ <=> 4-oxo-retinal + NADH; Homo sapiens [Martras 2004a]
- 4-hydroxymethylpyrene + NAD+ <=> 4-formylpyrene + NADH + H+; Homo sapiens [Kollock 2008]
- 4-methoxy-1-naphthaldehyde + NAD+ -> 4-methoxy-1-naphthol + NADH + H+ (fluorogenic substrate of class I and II isozymes); Homo sapiens [Orywal 2011]
- 4-methoxy-1-naphthaldehyde + NAD+ -> 4-methoxy-1-naphthyl alcohol + NADH + H+ (substrate for class I ADH); Homo sapiens [Jelski 2008a]
- 4-methoxy-1-naphthaldehyde + NADH + H+ <=> 4-methoxynaphthalene-1-carbaldehyde + NAD+ (substrate for class I ADH); Homo sapiens [Jelski 2009]
- 4-methoxybenzaldehyde + NADH + H+ -> 4-methoxybenzyl alcohol + NAD+ (product: 51% of the activity with butan-2-ol); Geobacillus stearothermophilus [Guagliardi 1996]
- 4-methoxybenzaldehyde + NADH + H+ -> 4-methoxybenzylalcohol + NAD+ (13% of the activity with 2,2,2-trifluoroacetophenone); Thermus thermophilus [Pennacchio 2008]
- 4-methoxybenzyl alcohol + NAD+ -> 4-methoxybenzaldehyde + NADH + H+; Aeropyrum pernix [Hirakawa 2004]
- 4-methoxybenzyl alcohol + NAD+ -> 4-methoxybenzaldehyde + NADH + H+ (99% of the activity with (S)-(-)-1-phenylethanol); Thermus thermophilus [Pennacchio 2008]
- 4-methoxybenzyl alcohol + NAD+ <=> 4-methoxybenzaldehyde + NADH + H+; Saccharolobus solfataricus [Raia 1996, Giordano 1999, Pennacchio 2009]
- 4-methoxybenzyl alcohol + NAD+ <=> 4-methoxybenzaldehyde + NADH + H+ (99% of the activity with (S)-1-phenylethanol); Thermus thermophilus [Pennacchio 2008]
- 4-methoxybenzylalcohol + NAD+ <=> 4-methoxybenzaldehyde + NADH + H+; Saccharolobus solfataricus [Raia 2001]
- 4-methoxyphenylacetone + NADH -> (2S)-1-(4-methoxyphenyl)propan-2-ol + NAD+ + H+; Aeropyrum pernix [Hirakawa 2004]
- 4-methyl-1-pentanol + NAD+ -> 4-methyl-1-pentanal + NADH; Scaptodrosophila lebanonensis, Equus caballus [Winberg 1986, Weinhold 1995]
- 4-methylcyclohexanol + NAD+ <=> 4-methylcyclohexanone + NADH + H+ (56% activity compared to cyclohexanol); Thermus sp. [Hoellrigl 2008]
- 4-methylcyclohexanone + NADH + H+ -> 4-methylcyclohexanol + NAD+ (60% of the activity compared to 1-phenyl-1,2-propanedione); Sulfolobus acidocaldarius [Pennacchio 2013a]
- 4-methylcyclohexanone + NADH + H+ -> ? + NAD+ (25% activity compared to cyclohexanone); Thermus sp. [Hoellrigl 2008]
- 4-methylpentan-2-one + NADH + H+ <=> 4-methyl-2-pentanol + NAD+; [Candida] maris [Kawano 2011]
- 4-nitrobenzaldehyde + NADH + H+ -> 4-nitrobenzyl alcohol + NAD+; Saccharolobus solfataricus [Raia 1996]
- 4-nitrobenzaldehyde + NADH + H+ -> 4-nitrobenzylalcohol + NAD+; Saccharolobus solfataricus [Raia 2001]
- 4-nitrobenzaldehyde + NADH + H+ <=> 4-nitrobenzyl alcohol + NAD+; [Candida] maris [Kawano 2011]
- 4-nitrobenzyl alcohol + NAD+ -> 4-nitrobenzaldehyde + NADH + H+ (94% activity compared to benzyl alcohol); Pseudomonas putida [Tasaki 2006]
- 4-nitrosodimethylaniline + NAD+ -> ? + NADH + H+ (photometric assay substrate); Homo sapiens [Orywal 2011]
- 4-nitrotetrazolium violet + NADH + H+ -> a formazan + NAD+ (p-NTF, the tetrazolium contacts with NADH on the enzyme surface without intermediate carriers (the zinc in the active ADH site is not a electron carrier) and accepts electrons. Alcohols are not able to reduce p-NTF); Saccharomyces cerevisiae, Saccharomyces cerevisiae ATCC 204508 [Kamenskikh 2018]
- 4-phenylbutan-2-one + NADH -> 4-phenylbutan-2-ol + NAD+; Carboxydothermus hydrogenoformans [Zhou 2013]
- 5-acetyl-7-chlorofuro[2,3-c]pyridine + NADH + H+ <=> 5-(1-hydroxyethyl)-7-chlorofuro[2,3-c]pyridine + NAD+; [Candida] maris [Kawano 2011]
- 5-acetylfuro[2,3-c]pyridine + NADH + H+ <=> 5-(1-hydroxyethyl)furo[2,3-c]pyridine + NAD+; [Candida] maris [Kawano 2011]
- 5-amino-1-pentanol + NAD+ -> delta-valerolactam + NADH + H+ (38% conversion); Equus caballus [Huang 2018]
- 5-hydroxymethylfurfural + NADH + H+ -> (furan-2,5-diyl)dimethanol + NAD+ (mutant enzyme S109P/L116S/Y294C); Saccharomyces cerevisiae [Laadan 2008]
- 5-hydroxymethylfurfural + NADH + H+ -> (furan-2,5-diyl)dimethanol + NAD+ (no substrate for wild-type, reaction is catalyzed by mutants Y295C and S110P/Y295C); Saccharomyces cerevisiae, Saccharomyces cerevisiae TMB3000 [Laadan 2014]
- 5-hydroxymethylfurfural + NADH + H+ => 5-hydroxymethylfurfuryl alcohol + NAD+ (low activity); Saccharomyces cerevisiae [Ouyang 2021]
- 5alpha-androstan-17beta-ol-3-one + NADH + H+ -> 3beta,17beta-dihydroxy-5alpha-androstan + NAD+; Rattus norvegicus, Homo sapiens [Mezey 1983, Plapp 2003]
- 5alpha-pregnan-3beta-ol-20-one + NAD+ -> 5alpha-pregnan-3,20-dione + NADH (low activity); Homo sapiens [Plapp 2003]
- 5beta-androstan-17beta-ol-3-one + NAD+ -> 5beta-androstan-3,17-dione + NADH; Equus caballus [Plapp 2003]
- 5beta-androstan-17beta-ol-3-one + NAD+ -> 5beta-androstan-3,17-dione + NADH (low activity); Homo sapiens [Plapp 2003]
- 5beta-androstan-3beta-ol-17-one + NAD+ -> 5beta-androstan-3,17-dione + NADH; Homo sapiens, Equus caballus [Plapp 2003]
- 5beta-cholanic acid-3-one + NADH + H+ -> 5beta-cholanic acid-3-ol + NAD+; Equus caballus [Plapp 2003]
- 5beta-cholanic acid-3-one + NADH -> 5beta-cholanic acid-3-ol + NAD+ (low activity); Homo sapiens [Plapp 2003]
- 5beta-pregnan-21-ol-3,20-dione hemisuccinate + NAD+ -> 5beta-pregnan-3,20,21-trione hemisuccinate + NADH + H+; Equus caballus [Ryzewski 1977]
- 5beta-pregnan-3,20-dione + NADH -> ?; Homo sapiens [Plapp 2003]
- 5beta-pregnan-3beta-ol-20-one + NAD+ -> 5beta-pregnan-3,20-dione + NADH; Homo sapiens [Plapp 2003]
- 6-amino-1-hexanol + NAD+ -> epsilon-caprolactam + NADH + H+ (14% conversion); Equus caballus [Huang 2018]
- 6-benzyloxy-3,5-dioxo-hexanoic acid ethyl ester + NADH + H+ -> (3R,5S)-6-benzyloxy-3,5-dihydroxy-hexanoic acid ethyl ester + NAD+; Acinetobacter calcoaceticus [Sit 1990]
- 6-methoxy-2-naphthaldehyde + NADH + H+ -> (6-methoxynaphthalen-2-yl)methanol + NAD+ (class II isozyme, reductive activity); Homo sapiens [Orywal 2011]
- 6-methoxy-2-naphthaldehyde + NADH + H+ -> (6-methoxynaphthalen-2-yl)methanol + NAD+ (substrate for class II ADH); Homo sapiens [Jelski 2008a]
- 6-methoxy-2-naphthaldehyde + NADH + H+ <=> (6-methoxynaphthalen-2-yl)methanol + NAD+ (substrate for class II ADH); Homo sapiens [Jelski 2009]
- 7-cis-retinol + NAD+ -> 7-cis-retinal + NADH; Mus musculus, Homo sapiens [Martras 2004b]
- 9-cis-retinol + NAD+ -> 9-cis-retinal + NADH; Equus caballus, Mus musculus, Homo sapiens [Pocker 1996, Martras 2004b]
- acetaldehyde + NADH + H+ -> ethanol + NAD+; Rattus norvegicus, Candida sp. (in: Saccharomycetales), Candida sp. (in: Saccharomycetales) N-16, Entamoeba histolytica, Entamoeba histolytica HM1:1MSS, Malus domestica, Thermoanaerobacterium saccharolyticum, Thermoanaerobacterium saccharolyticum DSM 8691, Saccharomyces cerevisiae, Saccharomyces cerevisiae TMB3000 [Julia 1987, Yabe 1992, Espinosa 2004, Defilippi 2005, Lo 2015, Laadan 2014]
- acetaldehyde + NADH + H+ -> ethanol + NAD+ (5.7% of the activity with glutaraldehyde); Pyrobaculum calidifontis, Pyrobaculum calidifontis JCM 11548 [Ashraf 2017a]
- acetaldehyde + NADH + H+ -> ethanol + NAD+ (83.2% of the activity with butan-1-ol); Kangiella koreensis [Hong 2015]
- acetaldehyde + NADH + H+ -> ethanol + NAD+ (AdhE is a bifunctional enzyme, containing both aldehyde dehydrogenase and alcohol dehydrogenase activities); Thermoanaerobacter sp. X514, Thermoanaerobacter ethanolicus, Thermoanaerobacter ethanolicus JW200 [Keller 2017]
- acetaldehyde + NADH + H+ -> ethanol + NAD+ (activity of the enzyme is confirmed by proteome analysis and enzyme assays with cell extract glycerol-grown cells); Anaerobium acetethylicum [Patil 2017]
- acetaldehyde + NADH + H+ -> ethanol + NAD+ (mutant enzyme S109P/L116S/Y294C); Saccharomyces cerevisiae [Laadan 2008]
- acetaldehyde + NADH + H+ -> ethanol + NAD+ (reduced at the highest rate of all aldehydes tested); Vicia faba [Leblova 1989]
- acetaldehyde + NADH + H+ -> ethanol + NAD+ (reduced by isoenzyme A2 and C2, no activity with isoenzyme B2); Mus musculus [Algar 1983]
- acetaldehyde + NADH + H+ -> ethanol + NAD+ + H+; Parageobacillus thermoglucosidasius, Parageobacillus thermoglucosidasius C56-YS93 [Extance 2013]
- acetaldehyde + NADH + H+ <=> ethanol + NAD+; Oryza sativa, Macaca mulatta, Equus caballus, Drosophila melanogaster, Rattus norvegicus, Zymomonas mobilis, Hordeum vulgare, Aspergillus nidulans, Sporotrichum pulverulentum, Meyerozyma guilliermondii, Meyerozyma guilliermondii B10-05, Saccharomyces cerevisiae, Cucumis melo, Oenococcus oeni, Oenococcus oeni DSM 20252, [Candida] maris, [Candida] maris IFO10003, Geobacillus stearothermophilus, Kluyveromyces marxianus, Kluyveromyces marxianus GX-UN120, Acetivibrio thermocellus, Acetivibrio thermocellus DSM 1237, Geobacillus thermodenitrificans, Geobacillus thermodenitrificans NG80-2 [Tong 1988, Dafeldecker 1981b, Pietruszko 1982, Ryzewski 1980, Ryzewski 1977, Winberg 1994, Mezey 1983, Kinoshita 1985, Mayne 1985, Creaser 1985, Rudge 1986, Indrati 1992, Dickinson 1973, Manriquez 2006, Elleuche 2013, Kawano 2011, Kirmair 2015, Liang 2014, Lo 2015, Brown 2011, Liu 2009]
- acetaldehyde + NADH + H+ <=> ethanol + NAD+ (best substrate); Ogataea angusta, Ogataea angusta DL-1 [Suwannarangsee 2012]
- acetaldehyde + NADH + H+ <=> ethanol + NAD+ (product: 100% of the activity with butan-2-ol); Geobacillus stearothermophilus [Guagliardi 1996]
- acetaldehyde + NADH + H+ <=> ethanol + NAD+ (the reduction of acetaldehyde is 4.9fold faster than the oxidation of ethanol); Megalodesulfovibrio gigas [Hensgens 1993]
- acetaldehyde + NADH + H+ => ethanol + NAD+ (preferred substrates); Saccharomyces cerevisiae [Ouyang 2021]
- acetaldehyde + NADPH + H+ -> ethanol + NADP+; Thermoanaerobacterium saccharolyticum, Thermoanaerobacterium saccharolyticum DSM 8691 [Lo 2015]
- acetaldehyde + NADPH + H+ <=> ethanol + NADP+; Acetivibrio thermocellus, Acetivibrio thermocellus DSM 1237 [Lo 2015]
- acetaldehyde + NADPH + H+ <=> ethanol + NADP+ (16% of the activity with NADH); Cucumis melo [Manriquez 2006]
- acetaldehyde + NADPH + H+ <=> ethanol + NADP+ (NADPH is not a cofactor for wild-type, but for mutant P704L/H734R); Acetivibrio thermocellus, Acetivibrio thermocellus DSM 1237 [Brown 2011]
- acetoin + NAD+ -> diacetyl + NADH (18% of the activity with 2,3-butanediol); Pyrococcus furiosus [Machielsen 2006]
- acetoin + NADH + H+ -> butan-2,3-diol + NAD+; Pyrococcus furiosus [Machielsen 2006]
- acetoin + NADH + H+ <=> 2,3-butanediol + NAD+; Thermococcus kodakarensis [Wu 2013]
- acetoin + NADH + H+ <=> 3-hydroxy-2-butanol + NAD+; [Candida] maris [Kawano 2011]
- acetone + NADH + H+ -> 2-propanol + NAD+; [Candida] maris [Kawano 2011]
- acetone + NADH + H+ -> propan-2-ol + NAD+; Acetobacter aceti, Gluconacetobacter diazotrophicus, Komagataeibacter medellinensis, Acetobacter senegalensis, Komagataeibacter xylinus [Shah 2018]
- acetone + NADH + H+ -> propan-2-ol + NAD+ (1.9fold higher activity compared to activity with N-benzyl-3-pyrrolidinone); Devosia riboflavina [Kizaki 2008]
- acetone + NADH <=> isopropanol + NAD+; Equus caballus, Saccharolobus solfataricus [Adolph 1991, Rella 1987]
- acetone + NADPH + H+ -> propan-2-ol + NADP+ (14.7% of the activity with 2-hydroxyacetophenone and NADPH); Candida parapsilosis [Nie 2007]

References:
[Leblova 1989] Leblova, S.; El Ahmad, M. Characterization of alcohol dehydrogenase isolated from germinating bean (Vicia faba) seeds (1989), Collect. Czech. Chem. Commun., 54, 2519-2527.
[Tong 1988] Tong, W.F.; Lin, S.W. Purification and biochemical properties of rice alcohol dehydrogenase (1988), Bot. Bull. Acad. Sin., 29, 245-253.
[Wagner 1983] Wagner, F.W.; Burger, A.R.; Vallee, B.L. Kinetic properties of human liver alcohol dehydrogenase: oxidation of alcohols by class I isoenzymes (1983), Biochemistry, 22, 1857-1863.
[Ditlow 1984] Ditlow, C.C.; Holmquist, B.; Morelock, M.M.; Vallee, B.L. Physical and enzymatic properties of a class II alcohol dehydrogenase isozyme of human liver: pi-ADH (1984), Biochemistry, 23, 6363-6368.
[Bosron 1977] Bosron, W.F.; Li, T.K. Isolation and characterization of an anodic form of human liver alcohol dehydrogenase (1977), Biochem. Biophys. Res. Commun., 74, 85-91.
[Dafeldecker 1981b] Dafeldecker, W.P.; Meadow, P.E.; Pares, X.; Vallee, B.L. Simian liver alcohol dehydrogenase: isolation and characterization of isoenzymes from Macaca mulatta (1981), Biochemistry, 20, 6729-6734.
[Pietruszko 1982] Pietruszko, R. Alcohol dehydrogenase from horse liver, steroid-active SS isoenzyme (1982), Methods Enzymol., 89, 429-435.
[Adolph 1991] Adolph, H.W.; Maurer, P.; Schneider-Bernloehr, H.; Sartorius, C.; Zeppezauer, M. Substrate specificity and stereoselectivity of horse liver alcohol dehydrogenase. Kinetic evaluation of binding and activation parameters controlling the catalytic cycles of unbranched, acyclic secondary alcohols and ketones as substrates of the native and active-site-specific Co(II)-substituted enzyme (1991), Eur. J. Biochem., 201, 615-625.
[Ryzewski 1980] Ryzewski, C.N.; Pietruszko, R. Kinetic mechanism of horse liver alcohol dehydrogenase SS (1980), Biochemistry, 19, 4843-4848.
[Ryzewski 1977] Ryzewski, C.N.; Pietruszko, R. Horse liver alcohol dehydrogenase SS: purification and characterization of the homogenous isoenzyme (1977), Arch. Biochem. Biophys., 183, 73-82.
[Winberg 1994] Winberg, J.O.; McKinley-McKee, J.S. Drosophila melanogaster alcohol dehydrogenase: product-inhibition studies (1994), Biochem. J., 301, 901-909.
[Algar 1983] Algar, E.M.; Seeley, T.L.; Holmes, R.S. Purification and molecular properties of mouse alcohol dehydrogenase isozymes (1983), Eur. J. Biochem., 137, 139-147.
[Julia 1987] Julia, P.; Farres, J.; Pares, X. Characterization of three isoenzymes of rat alcohol dehydrogenase. Tissue distribution and physical and enzymatic properties (1987), Eur. J. Biochem., 162, 179-189.
[Mezey 1983] Mezey, E.; Potter, J.J. Separation and partial characterization of multiple forms of rat liver alcohol dehydrogenase (1983), Arch. Biochem. Biophys., 225, 787-794.
[Winberg 1986] Winberg, J.O.; Hovik, R.; McKinley-McKee, J.S.; Juan, E.; Gonzalez-Duarte, R. Biochemical properties of alcohol dehydrogenase from Drosophila lebanonensis (1986), Biochem. J., 235, 481-490.
[Rella 1987] Rella, R.; Raia, C.A.; Pensa, M.; Pisani, F.M.; Gambacorta, A.; de Rosa, M.; Rossi, M. A novel archaebacterial NAD+-dependent alcohol dehydrogenase. Purification and properties (1987), Eur. J. Biochem., 167, 475-479.
[Kinoshita 1985] Kinoshita, S.; Kakizono, T.; Kadota, K.; Das, K.; Taguchi, H. Purification of two alcohol dehydrogenases from Zymomonas mobilis and their properties (1985), Appl. Microbiol. Biotechnol., 22, 249-254.
[Lai 1982] Lai, Y.K.; Chandlee, J.M.; Scandalios, J.G. Purification and characterization of three non-allelic alcohol dehydrogenase isoenzymes in maize (1982), Biochim. Biophys. Acta, 706, 9-18.
[Langston 1980] Langston, P.J.; Pace, C.N.; Hart, G.E. Wheat alcohol dehydrogenase iszymes. Purification, characterization, and gene expression (1980), Plant Physiol., 65, 518-522.
[Langston 1979] Langston, P.J.; Hart, G.E.; Pace, C.N. Purification and partial characterization of alcohol dehydrogenase from wheat (1979), Arch. Biochem. Biophys., 196, 611-618.
[Mayne 1985] Mayne, M.G.; Lea, P.J. Properties of three sets of isoenzymes of alcohol dehydrogenase isolated from barley (Hordeum vulgare) (1985), Phytochemistry, 24, 1433-1438.
[Creaser 1985] Creaser, E.H.; Porter, R.L.; Britt, K.A.; Pateman, J.A.; Doy, C.H. Purification and preliminary characterization of alcohol dehydrogenase from Aspergillus nidulans (1985), Biochem. J., 225, 449-454.
[Yabe 1992] Yabe, M.; Shitara, K.; Kawashima, J.; Shinoyama, H.; Ando, A.; Fujii, T. Purification and properties of an alcohol dehydrogenase isozyme from a methanol-using yeast, Candida sp. N-16 (1992), Biosci. Biotechnol. Biochem., 56, 338-339.
[Rudge 1986] Rudge, J.; Bickerstaff, G.F. Purification and properties of an alcohol dehydrogenase from Sporotrichum pulverulentum (1986), Enzyme Microb. Technol., 8, 120-124.
[Indrati 1992] Indrati, R.; Ohita, Y. Purification and properties of alcohol dehydrogenase from a mutant strain of Candida guilliermondii (1992), Can. J. Microbiol., 38, 953-957.
[Dickinson 1973] Dickinson, F.M.; Monger, G.P. A study of the kinetics and mechanism of yeast alcohol dehydrogenase with a variety of substrates (1973), Biochem. J., 131, 261-270.
[Weinhold 1995] Weinhold, E.G.; Benner, S.A. Engineering yeast alcohol dehydrogenase. Replacing Trp54 by Leu broadens substrate specificity (1995), Protein Eng., 8, 457-461.
[Pocker 1996] Pocker, Y.; Li, H. Mechanistic enzymology of liver alcohol dehydrogenase. Kinetic and stereochemical characterization of retinal oxidation and reduction (1996), Adv. Exp.Med. Biol., 6, 331-338.
[Keung 1996] Keung, W.M. Isolation and characterization of three alcohol dehydrogenase isozymes from Syrian golden hamster (1996), Alcohol. Clin. Exp. Res., 20, 213-220.
[Hensgens 1993] Hensgens, C.M.H.; Vonck, J.; van Beeumen, J.; Bruggen, E.F.J.; Hansen, T.A. Purification and characterization of an oxygen-labile, NAD-dependent alcohol dehydrogenase from Desulfovibrio gigas (1993), J. Bacteriol., 175, 2859-2863.
[Martras 2004a] Martras, S.; Alvarez, R.; Gallego, O.; Dominguez, M.; de Lera, A.R.; Farres, J.; Pares, X. Kinetics of human alcohol dehydrogenase with ring-oxidized retinoids: effect of Tween 80 (2004), Arch. Biochem. Biophys., 430, 210-217.
[Plapp 2003] Plapp, B.V.; Berst, K.B. Specificity of human alcohol dehydrogenase 1C*2 (gamma2gamma2) for steroids and simulation of the uncompetitive inhibition of ethanol metabolism (2003), Chem. Biol. Interact., 143-144, 183-193.
[Martras 2004b] Martras, S.; Alvarez, R.; Martinez, S.E.; Torres, D.; Gallego, O.; Duester, G.; Farres, J.; de Lera, A.R.; Pares, X. The specificity of alcohol dehydrogenase with cis-retinoids. Activity with 11-cis-retinol and localization in retina (2004), Eur. J. Biochem., 271, 1660-1670.
[Espinosa 2004] Espinosa, A.; Clark, D.; Stanley, S.L., Jr. Entamoeba histolytica alcohol dehydrogenase 2 (EhADH2) as a target for anti-amoebic agents (2004), J. Antimicrob. Chemother., 54, 56-59.
[Sit 1990] Sit, S.Y.; Parker, R.A.; Motoc, I.; Han, W.; Balasubramanian, N. Synthesis, biological profile, and quantitative structure-activity relationship of a series of novel 3-hydroxy-3-methylglutaryl coenzyme A reductase inhibitors (1990), J. Med. Chem., 33, 2982-2999.
[Inoue 2005] Inoue, K.; Makino, Y.; Itoh, N. Purification and characterization of a novel alcohol dehydrogenase from Leifsonia sp. strain S749: a promising biocatalyst for an asymmetric hydrogen transfer bioreduction (2005), Appl. Environ. Microbiol., 71, 3633-3641.
[Machielsen 2006] Machielsen, R.; Uria, A.R.; Kengen, S.W.; van der Oost, J. Production and characterization of a thermostable alcohol dehydrogenase that belongs to the aldo-keto reductase uperfamily (2006), Appl. Environ. Microbiol., 72, 233-238.
[Defilippi 2005] Defilippi, B.G.; Dandekar, A.M.; Kader, A.A. Relationship of ethylene biosynthesis to volatile production, related enzymes, and precursor availability in apple peel and flesh tissues (2005), J. Agric. Food Chem., 53, 3133-3141.
[Hirano 2005] Hirano, J.; Miyamoto, K.; Ohta, H. Purification and characterization of the alcohol dehydrogenase with a broad substrate specificity originated from 2-phenylethanol-assimilating Brevibacterium sp. KU 1309 (2005), J. Biosci. Bioeng., 100, 318-322.
[Manriquez 2006] Manriquez, D.; El-Sharkawy, I.; Flores, F.B.; El-Yahyaoui, F.; Regad, F.; Bouzayen, M.; Latche, A.; Pech, J.C. Two highly divergent alcohol dehydrogenases of melon exhibit fruit ripening-specific expression and distinct biochemical characteristics (2006), Plant Mol. Biol., 61, 675-685.
[Raia 1996] Raia, C.A.; Caruso, C.; Marino, M.; Vespa, N.; Rossi, M. Activation of Sulfolobus solfataricus alcohol dehydrogenase by modification of cysteine residue 38 with iodoacetic acid (1996), Biochemistry, 35, 638-647.
[Giordano 1999] Giordano, A.; Cannio, R.; La Cara, F.; Bartolucci, S.; Rossi, M.; Raia, C.A. Asn249Tyr substitution at the coenzyme binding domain activates Sulfolobus solfataricus alcohol dehydrogenase and increases its thermal stability. (1999), Biochemistry, 38, 3043-3054.
[Tasaki 2006] Tasaki, Y.; Yoshikawa, H.; Tamura, H. Isolation and characterization of an alcohol dehydrogenase gene from the octylphenol polyethoxylate degrader Pseudomonas putida S-5 (2006), Biosci. Biotechnol. Biochem., 70, 1855-1863.
[Raia 2001] Raia, C.A.; Giordano, A.; Rossi, M. Alcohol dehydrogenase from Sulfolobus solfataricus (2001), Methods Enzymol., 331, 176-195.
[Nie 2007] Nie, Y.; Xu, Y.; Mu, X.Q.; Wang, H.Y.; Yang, M.; Xiao, R. Purification, characterization, gene cloning, and expression of a novel alcohol dehydrogenase with anti-prelog stereospecificity from Candida parapsilosis (2007), Appl. Environ. Microbiol., 73, 3759-3764.
[Pennacchio 2008] Pennacchio, A.; Pucci, B.; Secundo, F.; La Cara, F.; Rossi, M.; Raia, C.A. Purification and characterization of a novel recombinant highly enantioselective short-chain NAD(H)-dependent alcohol dehydrogenase from Thermus thermophilus (2008), Appl. Environ. Microbiol., 74, 3949-3958.
[Jelski 2008a] Jelski, W.; Zalewski, B.; Szmitkowski, M. The activity of class I, II, III, and IV alcohol dehydrogenase (ADH) isoenzymes and aldehyde dehydrogenase (ALDH) in liver cancer (2008), Digest. Dis. Sci., 53, 2550-2555.
[Kizaki 2008] Kizaki, N.; Yasohara, Y.; Nagashima, N.; Hasegawa, J. Characterization of novel alcohol dehydrogenase of Devosia riboflavina involved in stereoselective reduction of 3-pyrrolidinone derivatives (2008), J. Mol. Catal. B, 51, 73-80.
[Laadan 2008] Laadan, B.; Almeida, J.R.; Radstroem, P.; Hahn-Haegerdal, B.; Gorwa-Grauslund, M. Identification of an NADH-dependent 5-hydroxymethylfurfural-reducing alcohol dehydrogenase in Saccharomyces cerevisiae (2008), Yeast, 25, 191-198.
[Hoellrigl 2008] Hoellrigl, V.; Hollmann, F.; Kleeb, A.C.; Buehler, K.; Schmid, A. TADH, the thermostable alcohol dehydrogenase from Thermus sp. ATN1: a versatile new biocatalyst for organic synthesis (2008), Appl. Microbiol. Biotechnol., 81, 263-273.
[Jelski 2009] Jelski, W.; Orywal, K.; Panek, B.; Gacko, M.; Mroczko, B.; Szmitkowski, M. The activity of class I, II, III and IV of alcohol dehydrogenase (ADH) isoenzymes and aldehyde dehydrogenase (ALDH) in the wall of abdominal aortic aneurysms (2009), Exp. Mol. Pathol., 87, 59-62.
[Pennacchio 2009] Pennacchio, A.; Esposito, L.; Zagari, A.; Rossi, M.; Raia, C.A. Role of Tryptophan 95 in substrate specificity and structural stability of Sulfolobus solfataricus alcohol dehydrogenase (2009), Extremophiles, 13, 751-761.
[Kollock 2008] Kollock, R.; Frank, H.; Seidel, A.; Meinl, W.; Glatt, H. Oxidation of alcohols and reduction of aldehydes derived from methyl- and dimethylpyrenes by cDNA-expressed human alcohol dehydrogenases (2008), Toxicology, 245, 65-75.
[Pennacchio 2013a] Pennacchio, A.; Sannino, V.; Sorrentino, G.; Rossi, M.; Raia, C.A.; Esposito, L. Biochemical and structural characterization of recombinant short-chain NAD(H)-dependent dehydrogenase/reductase from Sulfolobus acidocaldarius highly enantioselective on diaryl diketone benzil (2013), Appl. Microbiol. Biotechnol., 97, 3949-3964.
[Pennacchio 2010a] Pennacchio, A.; Giordano, A.; Pucci, B.; Rossi, M.; Raia, C.A. Biochemical characterization of a recombinant short-chain NAD(H)-dependent dehydrogenase/reductase from Sulfolobus acidocaldarius (2010), Extremophiles, 14, 193-204.
[Suwannarangsee 2012] Suwannarangsee, S.; Kim, S.; Kim, O.C.; Oh, D.B.; Seo, J.W.; Kim, C.H.; Rhee, S.K.; Kang, H.A.; Chulalaksananukul, W.; Kwon, O. Characterization of alcohol dehydrogenase 3 of the thermotolerant methylotrophic yeast Hansenula polymorpha (2012), Appl. Microbiol. Biotechnol., 96, 697-709.
[Elleuche 2013] Elleuche, S.; Fodor, K.; Klippel, B.; von der Heyde, A.; Wilmanns, M.; Antranikian, G. Structural and biochemical characterisation of a NAD+-dependent alcohol dehydrogenase from Oenococcus oeni as a new model molecule for industrial biotechnology applications (2013), Appl. Microbiol. Biotechnol., 97, 8963-8975.
[Kawano 2011] Kawano, S.; Yano, M.; Hasegawa, J.; Yasohara, Y. Purification and characterization of an NADH-dependent alcohol dehydrogenase from Candida maris for the synthesis of optically active 1-(pyridyl)ethanol derivatives (2011), Biosci. Biotechnol. Biochem., 75, 1055-1060.
[Zhou 2013] Zhou, S.; Zhang, S.C.; Lai, D.Y.; Zhang, S.L.; Chen, Z.M. Biocatalytic characterization of a short-chain alcohol dehydrogenase with broad substrate specificity from thermophilic Carboxydothermus hydrogenoformans (2013), Biotechnol. Lett., 35, 359-365.
[Orywal 2011] Orywal, K.; Jelski, W.; Zdrodowski, M.; Szmitkowski, M. The activity of class I, II, III and IV alcohol dehydrogenase isoenzymes and aldehyde dehydrogenase in cervical cancer (2011), Clin. Biochem., 44, 1231-1234.
[Giersberg 2012] Giersberg, M.; Degelmann, A.; Bode, R.; Piontek, M.; Kunze, G. Production of a thermostable alcohol dehydrogenase from Rhodococcus ruber in three different yeast species using the Xplor2 transformation/expression platform (2012), J. Ind. Microbiol. Biotechnol., 39, 1385-1396.
[Timpson 2012] Timpson, L.M.; Liliensiek, A.K.; Alsafadi, D.; Cassidy, J.; Sharkeym M.A.; Liddell, S.; Allers, T.; Paradisi, F. A comparison of two novel alcohol dehydrogenase enzymes (ADH1 and ADH2) from the extreme halophile Haloferax volcanii (2012), Appl. Microbiol. Biotechnol., 97, 195-203.
[Hirakawa 2004] Hirakawa, H.; Kamiya, N.; Kawarabayashi, Y.; Nagamune, T. Properties of an alcohol dehydrogenase from the hyperthermophilic archaeon Aeropyrum pernix K1 (2004), J. Biosci. Bioeng., 97, 202-206.
[Extance 2013] Extance, J.; Crennell, S.J.; Eley, K.; Cripps, R.; Hough, D.W.; Danson, M.J. Structure of a bifunctional alcohol dehydrogenase involved in bioethanol generation in Geobacillus thermoglucosidasius (2013), Acta Crystallogr. Sect. D, 69, 2104-2115.
[Wu 2013] Wu, X.; Zhang, C.; Orita, I.; Imanaka, T.; Fukui, T.; Xing, X.H. Thermostable alcohol dehydrogenase from Thermococcus kodakarensis KOD1 for enantioselective bioconversion of aromatic secondary alcohols (2013), Appl. Environ. Microbiol., 79, 2209-2217.
[Kirmair 2015] Kirmair, L.; Seiler, D.L.; Skerra, A. Stability engineering of the Geobacillus stearothermophilus alcohol dehydrogenase and application for the synthesis of a polyamide 12 precursor (2015), Appl. Microbiol. Biotechnol., 99, 10501-10513.
[Liang 2014] Liang, J.J.; Zhang, M.L.; Ding, M.; Mai, Z.M.; Wu, S.X.; Du, Y.; Feng, J.X. Alcohol dehydrogenases from Kluyveromyces marxianus: heterologous expression in Escherichia coli and biochemical characterization (2014), BMC Biotechnol., 14, 45.
[Guagliardi 1996] Guagliardi, A.; Martino, M.; Iaccarino, I.; De Rosa, M.; Rossi, M.; Bartolucci, S. Purification and characterization of the alcohol dehydrogenase from a novel strain of Bacillus stearothermophilus growing at 70°C (1996), Int. J. Biochem. Cell Biol., 28, 239-246.
[Lo 2015] Lo, J.; Zheng, T.; Hon, S.; Olson, D.G.; Lynd, L.R. The bifunctional alcohol and aldehyde dehydrogenase gene, adhE, is necessary for ethanol production in Clostridium thermocellum and Thermoanaerobacterium saccharolyticum (2015), J. Bacteriol., 197, 1386-1393.
[Brown 2011] Brown, S.; Guss, A.; Karpinets, T.; Parks, J.; Smolin, N.; Yang, S.; Land, M.; Klingeman, D.; Bhandiwad, A.; Rodriguez Jr., M.; Raman, B.; Shao, X.; Mielenz, J.; Smith, J.; Keller, M.; Lynd, L. Mutant alcohol dehydrogenase leads to improved ethanol tolerance in Clostridium thermocellum (2011), Proc. Natl. Acad. Sci. USA, 108, 13752-13757.
[Hong 2015] Hong, S.H.; Ngo, H.P.; Kang, L.W.; Oh, D.K. Characterization of alcohol dehydrogenase from Kangiella koreensis and its application to production of all-trans-retinol (2015), Biotechnol. Lett., 37, 849-856.
[Keller 2017] Keller, M.W.; Lipscomb, G.L.; Nguyen, D.M.; Crowley, A.T.; Schut, G.J.; Scott, I.; Kelly, R.M.; Adams, M.W. Ethanol production by the hyperthermophilic archaeon Pyrococcus furiosus by expression of bacterial bifunctional alcohol dehydrogenases (2017), Microb. Biotechnol., 10, 1535-1545.
[Laadan 2014] Laadan, B.; Wallace-Salinas, V.; Carlsson, A.J.; Almeida, J.R.; Radstroem, P.; Gorwa-Grauslund, M.F. Furaldehyde substrate specificity and kinetics of Saccharomyces cerevisiae alcohol dehydrogenase 1 variants (2014), Microb. Cell Fact., 13, 112.
[Ashraf 2017a] Ashraf, R.; Rashid, N.; Kanai, T.; Imanaka, T.; Akhtar, M. Pcal_1311, an alcohol dehydrogenase homologue from Pyrobaculum calidifontis, displays NADH-dependent high aldehyde reductase activity (2017), Extremophiles, 21, 1101-1110.
[Beer 2018] Beer, B.; Pick, A.; Doering, M.; Lommes, P.; Sieber, V. Substrate scope of a dehydrogenase from Sphingomonas species A1 and its potential application in the synthesis of rare sugars and sugar derivatives (2018), Microb. Biotechnol., 11, 747-758 .
[Patil 2017] Patil, Y.; Junghare, M.; Müller, N. Fermentation of glycerol by Anaerobium acetethylicum and its potential use in biofuel production (2017), Microb. Biotechnol., 10, 203-217 .
[Huang 2018] Huang, L.; Sayoga, G.; Hollmann, F.; Kara, S. Horse liver alcohol dehydrogenase-catalyzed oxidative lactamization of amino alcohols (2018), ACS Catal., 8, 8680-8684 .
[Kamenskikh 2018] Kamenskikh, K.; Vekshin, N. Reactions of NADH oxidation by tetrazolium and ubiquinone catalyzed by yeast alcohol dehydrogenase (2018), Appl. Biochem. Microbiol., 54, 316-319 .
[Shah 2018] Shah, S.; Agera, R.; Sharma, P.; Sunder, A.; Bajwa, H.; James, H.; Gaikaiwari, R.; Wangikar, P. Development of biotransformation process for asymmetric reduction with novel anti-Prelog NADH-dependent alcohol dehydrogenases (2018), Process Biochem., 70, 71-78 .
[Ouyang 2021] Ouyang, Y.; Li, Q.; Kuang, X.; Wang, H.; Wu, J.; Ayepa, E.; Chen, H.; Abrha, G.; Zhang, Z.; Li, X.; Ma, M. YMR152W from Saccharomyces cerevisiae encoding a novel aldehyde reductase for detoxification of aldehydes derived from lignocellulosic biomass (2021), J. Biosci. Bioeng., 131, 39-46 .
[Liu 2009] Liu, X.; Dong, Y.; Zhang, J.; Zhang, A.; Wang, L.; Feng, L. Two novel metal-independent long-chain alkyl alcohol dehydrogenases from Geobacillus thermodenitrificans NG80-2 (2009), Microbiology, 155, 2078-2085 .